Pathway figure: MRNA expression levels in TGFBeta-treated T84 epithelial cells compared to control cell culture
Paper: Gene expression in TGFbeta-induced epithelial cell differentiation in a three-dimensional intestinal epithelial cell differentiation model. Kati M Juuti-Uusitalo, et al. BMC Genomics. 2006;7:279-279. PMC1635984, F3
Text mining of the figure suggests these Homo sapiens genes: EGF, IGF1, FGF1, WNT2, WNT4, IGF2, EGFR, FZD4, PTEN, GRB2, GRB10, SKP1, CUL1, RBX1, DVL2, SMAD7, SOS1, SOS2, AKT2, RRAS, CTNNB1, MAPK1, APC, TLE1, LEF1, NLK, CREBBP
Text mining of the figure suggests these Mus musculus genes: Egf, Igf1, Fgf1, Wnt2, Wnt4, Igf2, Egfr, Fzd4, Pten, Grb2, Grb10, Skp1, Cul1, Rbx1, Dvl2, Smad7, Sos1, Sos2, Akt2, Rras, Smad4, Ctnnb1, Mapk1, Apc, Tle1, Spt, Lef1, Nlk, Crebbp, Myc, da

Caption: Schematic illustration of mRNA expression levels in TGFβ-treated T84 epithelial cells compared to control cell culture. Results are from three separate experiments. In TGFβ-treated cells the expressions of EGFR, PI3K, c-myc and GRB in the Receptor tyrosine kinase (RTK) pathway were decreased. In the TGFβ signaling pathway the expression of TFDP1 and E2F4/5 were decreased, TGIF increased and c-myc as well as IDs decreased. In the TGFβ-treated cells transcription of β-catenin was decreased in the wnt signaling pathway, the wnt+-route was down-regulated, as indicated by down-regulation of c-myc and cyclin D2. The red indicates up-regulation in mRNA expression in a gene with high expression level; pink indicates up-regulation in gene with a low expression level. Dark green indicates a significant down-regulation in a gene which has high expression level; light green indicates down-regulation in a gene with low expression level; dark grey indicates a high level of expression with no change, light grey no change with low concentration expression. White indicates absence from the filter.
